MNXR206581: reaction in the MetaNetX namespace

Reaction: L-dehydroascorbic acid (MNXM1108062) + 14-hydroxy-D4-neuroprostane (MNXM1560454) + H2O (WATER) = 14-hydroperoxy-H4-neuroprostane (MNXM1560448) + H(+) (MNXM1) + L-ascorbate (MNXM727871)
Mass and charge balanced.
Compounds:
- L-dehydroascorbic acid (MNXM1108062; chebi:27956), C6H6O6, charge 0, SMILES O=C1O[C@H]([C@@H](O)CO)C(=O)C1=O
- 14-hydroxy-D4-neuroprostane (MNXM1560454; vmhM:CE6461), C22H31O5, charge -1, SMILES CC/C=C\C/C=C\CC(O)/C=C/[C@H]1C(=O)CC(O)[C@H]1C/C=C/CCC(=O)[O-]
- H2O (WATER; mnx:WATER), H2O, charge 0, SMILES [H]O[H]
- 14-hydroperoxy-H4-neuroprostane (MNXM1560448; vmhM:CE6448), C22H31O6, charge -1, SMILES CC/C=C/C/C=C/CC(/C=C\C1C2CC(OO2)[C@H]1CC=CCCC(=O)[O-])OO
- H(+) (MNXM1; mnx:PROTON), H, charge 1, SMILES [H+]
- L-ascorbate (MNXM727871; chebi:38290), C6H7O6, charge -1, SMILES O=C1O[C@H]([C@@H](O)CO)C([O-])=C1O

The same reaction in each source database:
- VMH RE2873C: h + L-ascorbate + 14-hydroperoxy-H4-neuroprostane => Water + dehydroascorbide(1-) + 14-hydroxy-D4-neuroprostane
